MNXR170017: reaction in the MetaNetX namespace

Reaction: cholesta-5,7-dien-3beta,24S-diol (MNXM101705) + oxidized [NADPH--hemoprotein reductase] (MNXM1090406) + H2O (WATER) = reduced [NADPH--hemoprotein reductase] (MNXM1090405) + 7-dehydrocholesterol (MNXM730454) + O2 (MNXM735438)
Not balanced or not checked.
Compounds:
- cholesta-5,7-dien-3beta,24S-diol (MNXM101705; chebi:137061), C27H44O2, charge 0, SMILES CC(C)[C@@H](O)CC[C@@H](C)[C@H]1CC[C@H]2C3=CC=C4C[C@@H](O)CC[C@]4(C)[C@H]3CC[C@]12C
- oxidized [NADPH--hemoprotein reductase] (MNXM1090406; rheaG:11965)
- H2O (WATER; mnx:WATER), H2O, charge 0, SMILES [H]O[H]
- reduced [NADPH--hemoprotein reductase] (MNXM1090405; rheaG:11964)
- 7-dehydrocholesterol (MNXM730454; chebi:17759), C27H44O, charge 0, SMILES CC(C)CCC[C@@H](C)[C@H]1CC[C@H]2C3=CC=C4C[C@@H](O)CC[C@]4(C)[C@H]3CC[C@]12C
- O2 (MNXM735438; chebi:15379), O2, charge 0, SMILES O=O

The same reaction in each source database:
- Rhea 53244: 7-dehydrocholesterol + reduced [NADPH--hemoprotein reductase] + O2 = cholesta-5,7-dien-3beta,24S-diol + oxidized [NADPH--hemoprotein reductase] + H2O + H(+)
